Type: protein
Organism: Homo sapiens

Curated causal relations that act on it:
- CREBBP (Histone lysine acetyltransferase CREBBP) up-regulates the activity of [this protein] by acetylation at Lys399 (SGPCERRkSPLQDPF).
  Evidence (PMID 17923090; Homo sapiens, HEK-293 cell): By binding to IFNalphaR2 within the region where two adjacent proline boxes bear phospho-Ser364 and phospho-Ser384, CBP acetylates IFNalphaR2 on Lys399, which in turn serves as the docking site for interferon regulatory factor 9 (IRF9)RF9 interacts with the acetyl-Lys399 motif by means of its IRF homology2 (IH2) domain, leading to formation of the ISGF3 complex that includes IRF9, STAT1, and STAT2.
- IFNA1 up-regulates the activity of [this protein] by binding.
  Evidence (PMID 11278538; Chlorocebus aethiops, COS cell): Ifn-alpha, ifn-beta, and ifn-omega, induce somewhat different cellular effects but act through a common receptor complex, ifnar, composed of subunits ifnar-1 and ifnar-2.
- IFNA1 up-regulates [this protein] by binding.
  Evidence (PMID 11278538; Homo sapiens): Ifn-alpha, ifn-beta, and ifn-omega, induce somewhat different cellular effects but act through a common receptor complex, ifnar, composed of subunits ifnar-1 and ifnar-2.
- IFNB1 (Interferon beta) up-regulates [this protein] by binding.
  Evidence (PMID 11278538; Homo sapiens): Ifn-alpha, ifn-beta, and ifn-omega, induce somewhat different cellular effects but act through a common receptor complex, ifnar, composed of subunits ifnar-1 and ifnar-2.
- IFNB1 (Interferon beta) up-regulates the activity of [this protein] by binding.
  Evidence (PMID 11278538; Chlorocebus aethiops, COS cell): Ifn-alpha, ifn-beta, and ifn-omega, induce somewhat different cellular effects but act through a common receptor complex, ifnar, composed of subunits ifnar-1 and ifnar-2.
- IFNW1 (Interferon omega-1) up-regulates [this protein] by binding.
  Evidence (PMID 11278538; Homo sapiens): Ifn-alpha, ifn-beta, and ifn-omega, induce somewhat different cellular effects but act through a common receptor complex, ifnar, composed of subunits ifnar-1 and ifnar-2.
- IRF9 (Interferon regulatory factor 9) up-regulates the activity of [this protein] by binding.
  Evidence (PMID 17923090; Homo sapiens, HEK-293 cell): By binding to IFNalphaR2 within the region where two adjacent proline boxes bear phospho-Ser364 and phospho-Ser384, CBP acetylates IFNalphaR2 on Lys399, which in turn serves as the docking site for interferon regulatory factor 9 (IRF9)RF9 interacts with the acetyl-Lys399 motif by means of its IRF homology2 (IH2) domain, leading to formation of the ISGF3 complex that includes IRF9, STAT1, and STAT2.
- G8RGG88B68 (small molecule) up-regulates the activity of [this protein] by chemical activation.
  Evidence (PMID 15898717; in vitro): To significantly improve the pharmacological properties of the drug, a pegylated form of IFNalpha(2a) was developed (PEGASYS). This 40 kDa PEG-conjugated IFNalpha(2a) ((40)PEG-IFNalpha(2a)) is obtained by the covalent binding of one 40 kDa branched PEG-polymer to a lysine side-chain of IFNalpha(2a). Here, we report the detailed structural, kinetic, and thermodynamic analysis of the binding to the extracellular domain of the receptor [this protein] of (40)PEG-IFNalpha(2a) and its isolated positional isomers modified at K31, K134, K131, K121, K164, and K70, respectively, in comparison with unmodified IFNalpha(2a).

Regulated entity: IFNAR2
Identifier: P48551
Protein name: Interferon alpha/beta receptor 2